Data on one enzyme class from the literature (BRENDA) (part 20 of 22)
Reaction: phosphatidylcholine + H2O = 1-acylglycerophosphocholine + a carboxylate
Substrates and products in Protobothrops mucrosquamatus: egg yolk + H2O -> ? [Wei 2010]; phosphatidylcholine + H2O -> 1-acylglycerophosphocholine + a carboxylate [Wei 2010]
Inhibitors (-) in Protobothrops mucrosquamatus: cyproheptadine (at a dose of 5 mg inhibits 82% promutoxin elicited microvascular leakage) [Wei 2010]; ginkgolide B (ginkgolide B at a dose of 5 mg inhibits 31% microvascular leakage induced by promutoxin when they are coinjected) [Wei 2010]; heparin (at a dose of 5 mg inhibits 49% promutoxin elicited microvascular leakage. At 10 and 100 microg/ml diminishes promutoxin-induced histamine release from lung mast cells by 56% and 53%, has little effect on promutoxin-induced histamine release from colon mast cells. At a concentration of 100 microg/ml, heparin inhibits promutoxin-induced histamine release from tonsil mast cells) [Wei 2010]; promutoxin induced histamine release from colon, lung and tonsil mast cells is inhibited by up to 89%, 99% and 90%, respectively when cells are pretreated with metabolic inhibitors for 40 min. Quinacrine at the dose of 5 mg has little effect on promutoxin provoked microvascular leakage in rat skin [Wei 2010]; pertussis toxin (inhibits dramatically promutoxin-induced histamine release from colon mast cells, but has less effect on promutoxin-induced histamine release from lung cells) [Wei 2010]; terfenadine (at a dose of 5 mg inhibits 67% promutoxin elicited microvascular leakage) [Wei 2010]
Function in Protobothrops mucrosquamatus: physiological function (promutoxin can provoke microvascular leakage in the skin of rats and induce a dose-dependent release of histamine from colon, lung and tonsil from human mast cells in vitro) [Wei 2010]
Source tissue in Protobothrops mucrosquamatus: venom [Wei 2010]
Storage in Protobothrops mucrosquamatus: -20°C [Wei 2010]
Purification in Protobothrops mucrosquamatus: gel filtration, at least 98% pure [Wei 2010]
Substrates and products in Photobacterium damselae: egg yolk + H2O -> ? [Hsu 2014]; phosphatidylcholine + H2O -> lysophosphatidylcholine + a fatty acid [Hsu 2014]
Metals and ions in Photobacterium damselae: Ca2+ (10 mM, 122% of initial activity) [Hsu 2014]; Mg2+ (10 mM, 126% of initial activity) [Hsu 2014]
Inhibitors (-) in Photobacterium damselae: 4-bromophenacyl bromide (complete inactivation) [Hsu 2014]; Cu2+ (10 mM, 10% residual activity) [Hsu 2014]; dexamethasone (complete inactivation) [Hsu 2014]; Zn2+ (10 mM, 38% residual activity) [Hsu 2014]
Specific activity in Photobacterium damselae: 2.08 µmol/min/mg (25°C, pH not specified in the publication) [Hsu 2014]
Localisation in Photobacterium damselae: extracellular [Hsu 2014]
Subunits in Photobacterium damselae: x * 43000, SDS-PAGE [Hsu 2014]
Molecular weight in Photobacterium damselae: 43000 Da (x * 43000, SDS-PAGE) [Hsu 2014]
pH range in Photobacterium damselae: 4-7 (broad) [Hsu 2014]
Temperature optimum in Photobacterium damselae: 40 °C [Hsu 2014]; 50 °C (64% of maximum activity) [Hsu 2014]
Natural substrates and products in Pectobacterium carotovorum: phospholipids + H2O -> ? [Itoh 1981]
Substrates and products in Pectobacterium carotovorum: phosphatidylethanolamine + H2O -> 1-acylglycerophosphorylethanolamine + fatty acid [Itoh 1981]; phosphatidylglycerol + H2O -> 1-acylglycerol + fatty acid [Itoh 1981]
Metals and ions in Pectobacterium carotovorum: Ca2+ [Itoh 1981]
Activators (+) in Pectobacterium carotovorum: cholate [Itoh 1981]; deoxycholate [Itoh 1981]; methanol [Itoh 1981]; Triton X-100 [Itoh 1981]
Inhibitors (-) in Pectobacterium carotovorum: EDTA [Itoh 1981]
Specific activity in Pectobacterium carotovorum: 0.0379 µmol/min/mg (substrate: phosphatidylethanolamine) [Itoh 1981]
Localisation in Pectobacterium carotovorum: plasma membrane [Itoh 1981]
pH optimum in Pectobacterium carotovorum: 7.2 (substrate: phosphatidylethanolamine) [Itoh 1981]
Thermal stability in Pectobacterium carotovorum: 40-80 °C (for 10 min., slight activation) [Itoh 1981]; 100 °C (for 10 min, only 8% loss in activity) [Itoh 1981]
Natural substrates and products in Vibrio mimicus: enzyme has cytotoxic activity and can lyse erythrocytes [Lee 2002]
Substrates and products in Vibrio mimicus: 1-O-hexadecyl-2-[(cis)-9-octadecenoyl]-rac-glycero-3-phosphocholine + H2O -> 1-O-hexadecyl-rac-glycero-3-phosphocholine + cis-9-octadecenoate [Lee 2002]; 1-palmitoyl-2-linoleoylphosphocholine + H2O -> 1-palmitoyl-glycerophosphocholine + linolic acid [Lee 2002]; cleaves fatty acids at the sn-2 and sn-2 positions of phosphatidylcholine [Lee 2002]
Metals and ions in Vibrio mimicus: Ca2+ (increases activity by 125% at 1 mM) [Lee 2002]; Co2+ (increases activity by 270% at 1 mM, 150% increase at 0.1 mM) [Lee 2002]
Specific activity in Vibrio mimicus: 21.8 µmol/min/mg [Lee 2002]
Molecular weight in Vibrio mimicus: 53000 Da (SDS-PAGE) [Lee 2002]
pH optimum in Vibrio mimicus: 8-9 [Lee 2002]
Temperature optimum in Vibrio mimicus: 40 °C [Lee 2002]
Thermal stability in Vibrio mimicus: 20-40 °C (relatively stable) [Lee 2002]; 50 °C (sharp decrease of activity above) [Lee 2002]
Cloning in Vibrio mimicus: expressed in Escherichia coli [Lee 2002]
Metals and ions in Bungarus caeruleus: K+ (located in Ca2+-binding loop with sevenfold coordination) [Singh 2005b]
Source tissue in Bungarus caeruleus: venom [Singh 2005a]
Post-translational modification in Bungarus caeruleus: sequence contains a 19 amino acid signal peptide [Singh 2005b]
Subunits in Bungarus caeruleus: dimer (dimerization of subunits is caused by mannose molecules, it results in the loss of activity) [Singh 2005a]; dimer (2 * 13198, MALDI-TOF) [Singh 2005b]; trimer (crystal structure, isozyme structure modeling, overview) [Le Trong 2007]
Molecular weight in Bungarus caeruleus: 26280 Da (MALDI-TOF, dimer) [Singh 2005a]; 29000 Da (sedimentation velocity data of dimer) [Singh 2005a]; 13198 Da (2 * 13198, MALDI-TOF) [Singh 2005b]
Crystal structure in Bungarus caeruleus: endogenous complex of two PLA2 molecules and two mannoses [Singh 2005a]; in complex with n-tridecanoic acid [Singh 2005b]; four isozymes, for isozyme 1 the protein solution contains 10 mg/ml protein, 50 mM Tris-HCl, pH 8.5, and 3.5 M NaCl, for isozyme 2 7 mg/ml protein, 50 mM Tris-HCl, pH 8.5, and 2.8 M NaCl, for isozyme 3 5 mg/ml protein, 50 mM Tris-HCl, pH 8.5, and 2.8 M NaCl, and for isozyme 4 20 mg/ml protein, 50 mM TrisHCl, pH 8.5, and 2.4 M NaCl, X-ray diffraction structure determination and analysis at 2.5 A resolution, structure modeling [Le Trong 2007]
Inhibitors (-) in Daboia russelii pulchella: (2-(2-amino-2-oxoethyl)-5-propyl-1H-indol-7-yl)acetic acid [Balasubramanya 2005]; Anisic acid [Singh 2006]; atropine [Singh 2006]
Ki in Daboia russelii pulchella: 0.0000074 mM for atropine (pH 7.4) [Singh 2006]; 0.018 mM for Anisic acid (pH 7.4) [Singh 2006]
Source tissue in Daboia russelii pulchella: venom [Singh 2006]
Subunits in Daboia russelii pulchella: dimer (2 * 13610, claculated, asymmetric homodimer, crystallization data) [Balasubramanya 2005]
Molecular weight in Daboia russelii pulchella: 13610 Da (2 * 13610, claculated, asymmetric homodimer, crystallization data) [Balasubramanya 2005]; 27500 Da (MALDI-TOF) [Balasubramanya 2005]; 28000 Da (dynamic light scattering) [Balasubramanya 2005]
Crystal structure in Daboia russelii pulchella: in complex with inhibitor (2-(2-amino-2-oxoethyl)-5-propyl-1H-indol-7-yl)acetic acid [Balasubramanya 2005]; in complex with inhibitors atropine and anisic acid. Both inhibitors bind to substrate binding cleft [Singh 2006]
Substrates and products in Trimeresurus borneensis: L-dipalmitoyl phosphatidylcholine + H2O -> 1-palmitoyl-sn-glycerophosphocholine + palmitate [Wang 2005]
Specific activity in Trimeresurus borneensis: 4.5 µmol/min/mg (isoform Tbo-G6D49, presence of deoxycholate, 37°C, pH 7.4) [Wang 2005]; 7.9 µmol/min/mg (isoform Tbo-E6, presence of Triton X-100, 37°C, pH 7.4) [Wang 2005]; 8.3 µmol/min/mg (isoform Tbo-G6D49, presence of Triton X-100, 37°C, pH 7.4) [Wang 2005]; 11.7 µmol/min/mg (isoform Tbo-E6, presence of deoxycholate, 37°C, pH 7.4) [Wang 2005]
Source tissue in Trimeresurus borneensis: venom [Wang 2005]
Subunits in Trimeresurus borneensis: monomer (1 * 14034, isoform Tbo-K49, 1 * 13960, isoform Tbo-G6D49, 1 * 13723, isoform Tpu-E6, ESI-MS) [Wang 2005]
Molecular weight in Trimeresurus borneensis: 13723 Da (1 * 14034, isoform Tbo-K49, 1 * 13960, isoform Tbo-G6D49, 1 * 13723, isoform Tpu-E6, ESI-MS) [Wang 2005]; 13960 Da (1 * 14034, isoform Tbo-K49, 1 * 13960, isoform Tbo-G6D49, 1 * 13723, isoform Tpu-E6, ESI-MS) [Wang 2005]; 14034 Da (1 * 14034, isoform Tbo-K49, 1 * 13960, isoform Tbo-G6D49, 1 * 13723, isoform Tpu-E6, ESI-MS) [Wang 2005]
pI in Trimeresurus borneensis: 5.3 (isoform Tbo-E6, calculated) [Wang 2005]; 8.4 (isoform Tbo-G6D49, calculated) [Wang 2005]; 9 (isoform Tbo-K49, calculated) [Wang 2005]
Function in Naja sputatrix: physiological function (nPLA reduces infarct volume in rats subjected to focal transient cerebral ischemia and alleviates the neuronal damage in organotypic hippocampal slices subjected to oxygen-glucose deprivation. Staurosporine or oxygen-glucose deprivation mediated apoptotic cell death in astrocytoma cells is reduced by nPLA with a corresponding reduction in caspase 3 activity. Protective effects of nPLA at sub-lethal concentrations of the protein) [Armugam 2009]
Expression in Naja sputatrix: down-regulated (nPLA treatment shows a downregulation of endogenous iPLA2) [Armugam 2009]; up-regulated (nPLA treatment shows an upregulation of PLA2-1B, -2A and -2C and cPLA2) [Armugam 2009]
Source tissue in Naja sputatrix: venom [Armugam 2009]
Purification in Naja sputatrix: by gel filtration followed by reverse phase high performance liquid chromatography [Armugam 2009]
Application in Naja sputatrix: medicine (nPLA treatment protects the cell by anti-apoptotic as well as cell survival mechanisms) [Armugam 2009]
Inhibitors (-) in Macrovipera lebetina transmediterranea: p-bromophenacyl bromide (abolishes the enzymatic activity of PLA2 without affecting its anti-tumor effect, suggesting the presence of pharmacological sites distinct from the catalytic site) [Bazaa 2009]
Specific activity in Macrovipera lebetina transmediterranea: 63.51 µmol/min/mg (at 37°C, pH 7) [Bazaa 2009]
Function in Macrovipera lebetina transmediterranea: physiological function (PLA2 inhibits efficiently tumor cells adhesion and migration. PLA2 is not cytotoxic up to 0.002 mM during 4 days on human cell lines IGR39 (melanoma) and HT1080 (fibrosarcoma). Completely abolishes cell adhesion of IGR39 cells to fibrinogen and fibronectin in a dose-dependent manner, while attachment to laminin-1 and vitronectin is only slightly affected. The enzyme has no effect on type I collagen, integrin-independent substratum and poly-L-lysine. PLA2 abolishes HT1080 cells migration towards fibronectin and fibrinogen in a dose-dependent manner. Anti-tumor effect of PLA2 is mediated by alpha5beta1 and alphav-containing integrins) [Bazaa 2009]
Source tissue in Macrovipera lebetina transmediterranea: venom (seems to be the unique PLA2 in this venom) [Bazaa 2009]
Subunits in Macrovipera lebetina transmediterranea: x * 13627, mass spectrometry. x * 13638, calculated from sequence [Bazaa 2009]
Molecular weight in Macrovipera lebetina transmediterranea: 13627 Da (x * 13627, mass spectrometry. x * 13638, calculated from sequence) [Bazaa 2009]; 13638 Da (x * 13627, mass spectrometry. x * 13638, calculated from sequence) [Bazaa 2009]
pI in Macrovipera lebetina transmediterranea: 4.69 (calculated from sequence) [Bazaa 2009]
Purification in Macrovipera lebetina transmediterranea: to homogeneity by gel filtration and reverse-phase chromatography [Bazaa 2009]
Application in Macrovipera lebetina transmediterranea: medicine (PLA2 displays an inhibitory effect, independent from its catalytic activity, on tumor cell adhesion and migration, which is mediated via specific inhibition of integrins) [Bazaa 2009]
Natural substrates and products in Lonomia obliqua: enzyme induces hemolysis when incubated with exogenous lecithin [Seibert 2006]
Inhibitors (-) in Lonomia obliqua: EDTA (0.2 mM, 35% inhibition) [Seibert 2006]; p-bromophenacylbromide (i.e. pBpb, 0.1 mM, 60% inhibition) [Seibert 2006]
Source tissue in Lonomia obliqua: bristle [Seibert 2006]
Subunits in Lonomia obliqua: x * 15000, SDS-PAGE [Seibert 2006]
Molecular weight in Lonomia obliqua: 15000 Da (x * 15000, SDS-PAGE) [Seibert 2006]
pH optimum in Lonomia obliqua: 8 [Seibert 2006]
Temperature optimum in Lonomia obliqua: 4 °C [Seibert 2006]
pI in Lonomia obliqua: 5.9 (isoelectric focusing) [Seibert 2006]
Thermal stability in Lonomia obliqua: 40 °C (30 min, 60% residual activity) [Seibert 2006]; 50 °C (30 min, 25% residual activity) [Seibert 2006]
Storage in Lonomia obliqua: 4°C, stable [Seibert 2006]
Substrates and products in Bothrops pirajai: binding of 4-bromophenacyl bromide and alpha-tocopherol and alpha-tocopherol acetate inhibitors by PrTX-1 involves His48 [dos Santos 2007]
Inhibitors (-) in Bothrops pirajai: crotapotin (PLA2-like protein from Crotalus durissus terrificus snake venom, 25% inhibition of the edema induced by isoenzyme BthTX-I on the mouse paw, 35% inhibition of the edema induced by isoenzyme BthTX-II. Reduction of their membrane damaging activity, very little inhibition of catalytic enzyme activity) [Cecchini 2004]; binding of 4-bromophenacyl bromide and alpha-tocopherol and alpha-tocopherol acetate inhibitors by PrTX-1 involves His48 [dos Santos 2007]
Localisation in Bothrops pirajai: extracellular [dos Santos 2007]
Source tissue in Bothrops pirajai: venom [dos Santos 2007]
Crystal structure in Bothrops pirajai: PrTX-1 in complex with 4-bromophenacyl bromide and alpha-tocopherol and alpha-tocopherol acetate inhibitors, X-ray diffraction structure determination and analysis at 1.65-2.42 A resolution [dos Santos 2007]
Substrates and products in Trimorphodon lambda: 4-nitro-3-(octanoyloxy)benzoic acid + H2O -> 3-hydroxy-4-nitrobenzoate + octanoate [Huang 2004]
Metals and ions in Trimorphodon lambda: Ca2+ [Huang 2004]
Inhibitors (-) in Trimorphodon lambda: EDTA (complete inhibition above 0.05 mM) [Huang 2004]
Ki in Trimorphodon lambda: 0.015 mM for EDTA (pH 7.5, 22°C) [Huang 2004]
Specific activity in Trimorphodon lambda: 27.7 µmol/min/mg (pH 7.5, 22°C) [Huang 2004]
Source tissue in Trimorphodon lambda: venom [Huang 2004]
Subunits in Trimorphodon lambda: x * 14000, SDS-PAGE, x * 13996, mass spectrometry [Huang 2004]
Molecular weight in Trimorphodon lambda: 13996 Da (x * 14000, SDS-PAGE, x * 13996, mass spectrometry) [Huang 2004]; 14000 Da (x * 14000, SDS-PAGE, x * 13996, mass spectrometry) [Huang 2004]
pH optimum in Trimorphodon lambda: 5.5-10.5 (no activity below or above) [Huang 2004]; 7-9 [Huang 2004]
Substrates and products in Clonorchis sinensis: phosphatidylcholine + H2O -> 1-acylglycerophosphocholine + a carboxylate [Hu 2009]
Metals and ions in Clonorchis sinensis: Ca2+ (dependent on) [Hu 2009]
KM in Clonorchis sinensis: 4.847 mM for phosphatidylcholine (recombinant group III sPLA2, in 100 mM Tris-HCl buffer, pH 8.5, at 40°C, 50 mM sodium bis(2-ethylhexyl) sulfosuccinate and 0.05mM phenolsulfonphthalein in isooctane) [Hu 2009]
Function in Clonorchis sinensis: physiological function (group III sPLA2 may play an important role in the initiation and development of hepatic fibrosis. Expression of collagen III is upregulated in LX-2 cells after incubation with the recombinant protein. Group III sPLA2 can bind to specific sites (specific receptor), not lipids, on LX-2 cells membrane. Group III sPLA2 is a component of excretory-secretory products) [Hu 2009]
Source tissue in Clonorchis sinensis: adult [Hu 2009]
Subunits in Clonorchis sinensis: x * 34000, SDS-PAGE [Hu 2009]
Molecular weight in Clonorchis sinensis: 34000 Da (x * 34000, SDS-PAGE) [Hu 2009]
Cloning in Clonorchis sinensis: PCR product recombined into the pET-28a expression vector with the coding region in frame with the 6 × His tag, expressed in Escherichia coli BL-21 (DE3) [Hu 2009]
Purification in Clonorchis sinensis: by centrifugation and gel filtration [Hu 2009]
Substrates and products in Bothrops leucurus: the enzyme has hemolytic activity [Nunes 2011]; phosphatidylcholine + H2O -> 1-acylglycerophosphocholine + fatty acid [Nunes 2011]
Specific activity in Bothrops leucurus: 69.3 µmol/min/mg (enzyme from crude venom, pH and temperature not specified in the publication) [Nunes 2011]; 159.9 µmol/min/mg (purified enzyme, pH and temperature not specified in the publication) [Nunes 2011]
Function in Bothrops leucurus: physiological function (the enzyme does not show myotoxic activity, but induces edema and actively participates in the pathogenesis of snake bite. The enzyme is able to induce increments in interleukin-12p40, TNF-alpha, interleukin-1beta and interleukin-6 levels and no variation of interleukin-8 and interleukin-10 in human peripheral blood mononuclear cells stimulated in vitro, suggesting that the enzyme induces proinflammatory cytokine production by human mononuclear cells) [Nunes 2011]
Source tissue in Bothrops leucurus: venom [Nunes 2011]
Subunits in Bothrops leucurus: x * 15000, SDS-PAGE [Nunes 2011]
Molecular weight in Bothrops leucurus: 15000 Da (x * 15000, SDS-PAGE) [Nunes 2011]
pI in Bothrops leucurus: 5.4 (isoelectric focusing) [Nunes 2011]
Purification in Bothrops leucurus: CM-Sepharose column chromatography and phenyl-Sepharose column chromatography [Nunes 2011]
Substrates and products in Crotalus atrox: phosphatidylcholine + H2O -> 1-acylglycerophosphocholine + fatty acid [Hanahan 1971]
Metals and ions in Crotalus atrox: Ca2+ [Hanahan 1971]; Ca2+ (dependent) [Valentin 2000]
Inhibitors (-) in Crotalus atrox: diisopropyl fluorophosphate [Hanahan 1971]; Zn2+ [Hanahan 1971]
KM in Crotalus atrox: 8.3 mM for lecithin (in ether) [Hanahan 1971]; 8.5 mM for lecithin (in chloroform) [Hanahan 1971]
Source tissue in Crotalus atrox: venom [Valentin 2000]
Subunits in Crotalus atrox: dimer (homodimer) [Valentin 2000]
Thermal stability in Crotalus atrox: 80 °C (for 30 min., pH 3.0) [Hanahan 1971]
Purification in Crotalus atrox: ammonium sulfate fractionation, column chromatography [Hanahan 1971]
Substrates and products in Meleagris gallopavo: substrate: egg yolk emulsion [Ben Salah 2003]
Metals and ions in Meleagris gallopavo: Ca2+ (requirement, optimal concentration: 7 mM) [Ben Salah 2003]
Activators (+) in Meleagris gallopavo: sodium deoxycholate (activates, optimal concentration: 5 mM) [Ben Salah 2003]
Specific activity in Meleagris gallopavo: 167 µmol/min/mg [Ben Salah 2003]
Source tissue in Meleagris gallopavo: pancreas [Ben Salah 2003]
Subunits in Meleagris gallopavo: monomer (1 * 14000, SDS-PAGE) [Ben Salah 2003]
Molecular weight in Meleagris gallopavo: 14000 Da (gel-filtration) [Ben Salah 2003]
pH optimum in Meleagris gallopavo: 8 [Ben Salah 2003]
Temperature optimum in Meleagris gallopavo: 37 °C [Ben Salah 2003]
Thermal stability in Meleagris gallopavo: 60 °C (complete inactivation after 1h) [Ben Salah 2003]
Substrates and products in Nicotiana tabacum: palmitoyl-2-oleoyl-sn-glycero-3-phosphocholine + H2O -> palmitoyl-sn-glycerophosphocholine + oleate [Fujikawa 2005]; palmitoyl-2-oleoyl-sn-glycero-3-phosphoethanolamine + H2O -> palmitoyl-sn-glycerophosphoethanolamine + oleate [Fujikawa 2005]; palmitoyl-2-oleoyl-sn-glycero-3-phosphoglycerol + H2O -> palmitoyl-sn-glycerophosphoglycerol + oleate [Fujikawa 2005]
Metals and ions in Nicotiana tabacum: Ca2+ (required) [Fujikawa 2005]
Inhibitors (-) in Nicotiana tabacum: EDTA (1 mM, complete inhibition) [Fujikawa 2005]
Source tissue in Nicotiana tabacum: flower (activity in flower is 15fold higher than in other tissues) [Fujikawa 2005]; leaf [Fujikawa 2005]; root [Fujikawa 2005]; stem [Fujikawa 2005]
pH optimum in Nicotiana tabacum: 6-7 (hydrolysis of phosphatidylglycerols) [Fujikawa 2005]; 8-10 (hydrolysis of phosphatidylcholines) [Fujikawa 2005]
Substrates and products in Naja haje: does not hydrolyze either fibrinogen or thrombin [Osipov 2010]
Inhibitors (-) in Naja haje: 4-bromophenacyl bromide does not modify the enzyme, no incorporation of the 4-bromophenacyl group into the enzyme [Osipov 2010]
Function in Naja haje: physiological function (is a mixed-type inhibitor of thrombin and effectively inhibits thrombin-induced platelet aggregation. Does not require a plasma cofactor, the inhibition is direct. Strongly prolongs the thrombin clotting time (25fold at 0.0000475 mM) with whole human blood plasma. Possesses relatively weak enzymatic activity and is nontoxic to PC12 cells at concentrations up to 0.015 mM, but evokes neurite outgrowth in these cells at a concentration of approximately 0.001 mM, does not impair the adhesion of PC12 cells to plates. At concentrations up to approximately 0.00005 mM, at which the thrombin-clotting time is substantially prolonged, the enzyme exerts no detectable effects on both the intrinsic and extrinsic pathways of the coagulation cascade, thus is a selective thrombin inhibitor. Is at least 2 orders of magnitude less cytotoxic than PLA2 CM2 from Naja kaouthia) [Osipov 2010]
Source tissue in Naja haje: venom [Osipov 2010]
Molecular weight in Naja haje: 14340 Da (mass spectrometry) [Osipov 2010]; 15840 Da (ethylpyridylation after total reduction of the enzyme, mass spectrometry) [Osipov 2010]
Purification in Naja haje: by gel filtration and ammonium acetate precipitation [Osipov 2010]
Natural substrates and products in Micropechis ikaheca: induces pharmacological effects, including myotoxic or anticoagulant effects, and insulin secretion stimulating effects through a non-enzymatic mechanism [Gao 2001]
Substrates and products in Micropechis ikaheca: phosphatidylcholine + H2O -> 1-acylglycerophosphocholine + fatty acid [Gao 2001]
Specific activity in Micropechis ikaheca: 0.031 µmol/min/mg (MiPLA-3 isoform) [Gao 2001]; 0.353 µmol/min/mg (MiPLA-4 isoform) [Gao 2001]; 0.837 µmol/min/mg (MiPLA-2 isoform) [Gao 2001]
Source tissue in Micropechis ikaheca: venom [Gao 2001]
Molecular weight in Micropechis ikaheca: 13880 Da (MiPLA-3 isoform, mass spectrometry) [Gao 2001]; 13950 Da (MiPLA-2 isoform, mass spectrometry) [Gao 2001]; 14020 Da (MiPLA-4 isoform, mass spectrometry) [Gao 2001]
Purification in Micropechis ikaheca: 3 isoforms: MiPLA-2, MiPLA-3 and MiPLA-4 [Gao 2001]
Natural substrates and products in Daboia siamensis: the isozymes are neurotoxic and lethal, with the acidic isozyme DrK-aI being the most active toxin, overview [Tsai 2007]
Substrates and products in Daboia siamensis: 1,2-dipalmitoyl-sn-glycero-3-phosphocholine + H2O -> 1-palmitoyl-sn-glycero-3-phosphorylcholine + palmitate [Tsai 2007]
Localisation in Daboia siamensis: extracellular [Tsai 2007]
Source tissue in Daboia siamensis: venom [Tsai 2007]
pH optimum in Daboia siamensis: 7.4 (assay at) [Tsai 2007]
Temperature optimum in Daboia siamensis: 37 °C (assay at) [Tsai 2007]
Cloning in Daboia siamensis: isozymes DsM-bI and DsM-S1, DNA and amino acid sequence determination and analysis, phylogenetic analysis [Tsai 2007]

Enzyme: EC 3.1.1.4: phospholipase A2.
Protein in Protobothrops mucrosquamatus: studied in [Wei 2010]
Names used in Protobothrops mucrosquamatus: Arg49 phospholipase A2 [Wei 2010]; promutoxin [Wei 2010]; R49 PLA2 [Wei 2010]
Protein in Photobacterium damselae: IC627_07095;PDPUS_1_01780 (Q8RR52) (subsp. piscicida) [Hsu 2014]
Protein in Pectobacterium carotovorum: bacteria [Itoh 1981]
Protein in Vibrio mimicus: studied in [Lee 2002]
Names used in Vibrio mimicus: PhlA [Lee 2002]
Protein in Bungarus caeruleus: Q6SLM1 [Singh 2005a, Singh 2005b]; four isozymes [Le Trong 2007]
Names used in Bungarus caeruleus: PLA2 [Le Trong 2007]
Protein in Daboia russelii pulchella: P59071 [Balasubramanya 2005]; studied in [Singh 2006]
Protein in Trimeresurus borneensis: three isoenzymes [Wang 2005]
Protein in Naja sputatrix: studied in [Armugam 2009]
Names used in Naja sputatrix: cPLA2 [Armugam 2009]; iPLA2 [Armugam 2009]; neutral anticoagulant secretory phospholipase A2 [Armugam 2009]; NPLA [Armugam 2009]; PLA2-1B [Armugam 2009]; PLA2-2A [Armugam 2009]; PLA2-2C [Armugam 2009]
Protein in Macrovipera lebetina transmediterranea: B5U6Z2 [Bazaa 2009]
Names used in Macrovipera lebetina transmediterranea: acidic Asp49 phospholipase A2 [Bazaa 2009]; group II snake venom phospholipase A2 [Bazaa 2009]; svPLA2 [Bazaa 2009]
Protein in Lonomia obliqua: studied in [Seibert 2006]
Protein in Bothrops pirajai: isoenzymes PrTX-I, PrTX-III [Cecchini 2004]; P58399 (PrTX-1, a noncatalytic, myotoxic Lys49-phospholipase A2 homologue) [dos Santos 2007]
Names used in Bothrops pirajai: PrTX-I [Cecchini 2004]; PrTX-III [Cecchini 2004]; Lys49-phospholipase A2 homologue [dos Santos 2007]; Lys49-PLA2 [dos Santos 2007]; PrTX-1 [dos Santos 2007]
Protein in Trimorphodon lambda: studied in [Huang 2004]
Names used in Trimorphodon lambda: trimorphin [Huang 2004]
Protein in Clonorchis sinensis: C6YBD6 [Hu 2009]
Names used in Clonorchis sinensis: GIIIsPLA2 [Hu 2009]; group III sPLA2 [Hu 2009]; secretory phospholipase A2 [Hu 2009]
Protein in Bothrops leucurus: studied in [Nunes 2011]
Names used in Bothrops leucurus: acidic phospholipase A2 [Nunes 2011]; PLA2 [Nunes 2011]
Protein in Crotalus atrox: studied in [Hanahan 1971, Valentin 2000]
Protein in Meleagris gallopavo: turkey [Ben Salah 2003]
Names used in Meleagris gallopavo: TPP [Ben Salah 2003]
Protein in Nicotiana tabacum: t2pla2 (Q5CCT8) [Fujikawa 2005]
Protein in Naja haje: studied in [Osipov 2010]
Names used in Naja haje: Group IB phospholipase A2 [Osipov 2010]; PLA2 [Osipov 2010]; thrombin inhibitor from Naja haje [Osipov 2010]; TI-Nh [Osipov 2010]
Protein in Micropechis ikaheca: small-eyed snake [Gao 2001]
Protein in Daboia siamensis: isozymes DsM-bI and DsM-S1 [Tsai 2007]
Names used in Daboia siamensis: DsM-bI [Tsai 2007]; DsM-S1 [Tsai 2007]; Pla [Tsai 2007]

References:
[Itoh 1981] Itoh, Y.; Iwata, T.; Izaki, K.; Takahashi, H. Mode of action of a bacteriocin from Erwinia carotovora III. Properties of phospholipase A of Erwinia carotovora and its involvement in phospholipid degradation caused by carotovoricin (1981), J. Gen. Appl. Microbiol., 27, 239-251.
[Hanahan 1971] Hanahan, D.J. Phospholipases (1971), The Enzymes, 3rd Ed. (Boyer, P. D. , ed. ), 5, 71-85.
[Lee 2002] Lee, J.H.; Ahn, S.H.; Kim, S.H.; Choi, Y.H.; Park, K.J.; Kong, I.S. Characterization of Vibrio mimicus phospholipase A (PhlA) and cytotoxicity on fish cell (2002), Biochem. Biophys. Res. Commun., 298, 269-276.
[Gao 2001] Gao, R.; Kini, R.M.; Li, G.; Luo, R.; Selvanayagam, Z.E.; Gopalakrishnakone, P. Purification and properties of three new phospholipase A2 isoenzymes from Micropechis ikaheka venom (2001), Biochim. Biophys. Acta, 1545, 30-40.
[Valentin 2000] Valentin, E.; Lambeau, G. What can venom phospholipases A2 tell us about the functional diversity of mammalian secreted phospholipases A2? (2000), Biochimie, 82, 815-831.
[Ben Salah 2003] Ben Salah, R.; Zouari, N.; Reinbolt, J.; Mejdoub, H. Purification of turkey pancreatic phospholipase A2 (2003), Biosci. Biotechnol. Biochem., 67, 2139-2144.
[Seibert 2006] Seibert, C.S.; Tanaka-Azevedo, A.M.; Santoro, M.L.; Mackessy, S.P.; Soares Torquato, R.J.; Lebrun, I.; Tanaka, A.S.; Sano-Martins, I.S. Purification of a phospholipase A2 from Lonomia obliqua caterpillar bristle extract (2006), Biochem. Biophys. Res. Commun., 342, 1027-1033.
[Balasubramanya 2005] Balasubramanya, R.; Chandra, V.; Kaur, P.; Singh, T.P. Crystal structure of the complex of the secretory phospholipase A2 from Daboia russelli pulchella with an endogenic indole derivative, 2-carbamoylmethyl-5-propyl-octahydro-indol-7-yl-acetic acid at 1.8 A resolution (2005), Biochim. Biophys. Acta, 1752, 177-185.
[Cecchini 2004] Cecchini, A.L.; Soares, A.M.; Cecchini, R.; de Oliveira, A.H.C.; Ward, R.J.; Giglio, J.R.; Arantes, E.C. Effect of crotapotin on the biological activity of Asp49 and Lys49 phospholipases A2 from Bothrops snake venoms (2004), Comp. Biochem. Physiol. C, 138C, 429-436.
[Wang 2005] Wang, Y.M.; Peng, H.F.; Tsai, I.H. Unusual venom phospholipases A2 of two primitive tree vipers Trimeresurus puniceus and Trimeresurus borneensis (2005), FEBS J., 272, 3015-3025.
[Singh 2005a] Singh, G.; Gourinath, S.; Sarvanan, K.; Sharma, S.; Bhanumathi, S.; Betzel, C.; Yadav, S.; Srinivasan, A.; Singh, T.P. Crystal structure of a carbohydrate induced homodimer of phospholipase A2 from Bungarus caeruleus at 2.1A resolution (2005), J. Struct. Biol., 149, 264-272.
[Fujikawa 2005] Fujikawa, R.; Fujikawa, Y.; Iijima, N.; Esaka, M. Molecular cloning, expression, and characterization of secretory phospholipase A2 in tobacco (2005), Lipids, 40, 901-908.
[Singh 2005b] Singh, G.; Jasti, J.; Saravanan, K.; Sharma, S.; Kaur, P.; Srinivasan, A.; Singh, T.P. Crystal structure of the complex formed between a group I phospholipase A2 and a naturally occurring fatty acid at 2.7 A resolution (2005), Protein Sci., 14, 395-400.
[Singh 2006] Singh, N.; Jabeen, T.; Pal, A.; Sharma, S.; Perbandt, M.; Betzel, C.; Singh, T.P. Crystal structures of the complexes of a group IIA phospholipase A(2) with two natural anti-inflammatory agents, anisic acid, and atropine reveal a similar mode of binding (2006), Proteins, 64, 89-100.
[Huang 2004] Huang, P.; Mackessy, S.P. Biochemical characterization of phospholipase A2 (trimorphin) from the venom of the Sonoran Lyre Snake Trimorphodon biscutatus lambda (family Colubridae) (2004), Toxicon, 44, 27-36.
[Le Trong 2007] Le Trong, I.; Stenkamp, R.E. An alternate description of two crystal structures of phospholipase A2 from Bungarus caeruleus (2007), Acta Crystallogr. Sect. D, 63, 548-549.
[Tsai 2007] Tsai, I.; Tsai, H.; Wang, Y.; Tun-P, T.; Warrell, D.A. Venom phospholipases of Russells vipers from Myanmar and eastern India-Cloning, characterization and phylogeographic analysis (2007), Biochim. Biophys. Acta, 1774, 1020-1028.
[dos Santos 2007] dos Santos, J.I.; Marchi-Salvador, D.P.; Fernandes, C.A.; Silveira, L.B.; Soares, A.M.; Fontes, M.R. Preliminary X-ray crystallographic studies of a Lys49-phospholipase A2 homologue from Bothrops pirajai venom complexed with p-bromo-phenacyl bromide and alpha-tocopherol inhibitors (2007), Protein Pept. Lett., 14, 698-701.
[Armugam 2009] Armugam, A.; Cher, C.; Lim, K.; Koh, D.; Howells, D.; Jeyaseelan, K. A secretory phospholipase A2-mediated neuroprotection and anti-apoptosis (2009), BMC Neurosci., 10, 120.
[Bazaa 2009] Bazaa, A.; Luis, J.; Srairi-Abid, N.; Kallech-Ziri, O.; Kessentini-Zouari, R.; Defilles, C.; Lissitzky, J.C.; El Ayeb, M.; Marrakchi, N. MVL-PLA2, a phospholipase A2 from Macrovipera lebetina transmediterranea venom, inhibits tumor cells adhesion and migration (2009), Matrix Biol., 28, 188-193.
[Hu 2009] Hu, F.; Hu, X.; Ma, C.; Zhao, J.; Xu, J.; Yu, X. Molecular characterization of a novel Clonorchis sinensis secretory phospholipase A(2) and investigation of its potential contribution to hepatic fibrosis (2009), Mol. Biochem. Parasitol., 167, 127-134.
[Osipov 2010] Osipov, A.V.; Filkin, S.Y.; Makarova, Y.V.; Tsetlin, V.I.; Utkin, Y.N. A new type of thrombin inhibitor, noncytotoxic phospholipase A2, from the Naja haje cobra venom (2010), Toxicon, 55, 186-194.
[Wei 2010] Wei, J.F.; Wei, X.L.; Mo, Y.Z.; He, S.H. Induction of microvascular leakage and histamine release by promutoxin, an Arg49 phospholipase A2 (2010), Toxicon, 55, 888-896.
[Nunes 2011] Nunes, D.C.; Rodrigues, R.S.; Lucena, M.N.; Cologna, C.T.; Oliveira, A.C.; Hamaguchi, A.; Homsi-Brandeburgo, M.I.; Arantes, E.C.; Teixeira, D.N.; Ueira-Vieira, C.; Rodrigues, V.M. Isolation and functional characterization of proinflammatory acidic phospholipase A2 from Bothrops leucurus snake venom (2011), Comp. Biochem. Physiol. C, 154, 226-233.
[Hsu 2014] Hsu, P.Y.; Lee, K.K.; Lee, P.S.; Hu, C.C.; Lin, C.H.; Liu, P.C. Biochemical characterization of a phospholipase A2 from Photobacterium damselae subsp. piscicida (2014), Z. Naturforsch. C, 68, 471-481.